Organism: Saccharomyces cerevisiae S288C
Source: YHTP2008, clusters from affinity purification and mass spectrometry

Subunits:
1. NEW1
2. PGI1
3. YEF3
4. YJR142W

Related known complex: eEF3

Complex: High-throughput cluster 128